SynGO synapse annotation of Stx1b
GO-CAM causal activity model. Organism: Mus musculus.
Rationale: Figure 3. Superresolution microscopy of mouse hippocampal cultures reveals colocalization of SNAP25, syntaxin-1, and Munc18-1 (STXBP1) in clusters. Localizations of syntaxin-1 and SNAP25, as well as Munc18-1 and SNAP25, are correlated at nanometer scales. Note that the antibody against syntaxin-1 cross-reacts to both STX1A and STX1B. Figure 4. In syntaxin-1A knockout mice authors observe a redundant role for the two syntaxin-1 isoforms. Significant Munc18~SNAP25 overlap remains in the syntaxin-1A-null neurons infected with control shRNA virus (A) but is lost upon syntaxin-1B shRNA knockdown (B). Superresolution localizations show that upon deletion of both syntaxin-1 isoforms, SNAP25 remains localized on the membrane whereas Munc18-1 is mostly distributed in the cytoplasm. Taken together, syntaxin-1B (STX1B) is located in synapses at the membrane of the active zone where it forms protein complexes with SNAP25 and STXBP1. Based on the known transmembrane topology of the protein, the "integral component of ... membrane" term was chosen.. Experimental description: "Wild-Type Primary Mouse Neuronal Cultures" "Syntaxin-1A KO Neuronal Cultures. Hippocampal neurons were cultured from neonatal syntaxin-1A KO mice" monoclonal antibody syntaxin-1 (HPC-1; Synaptic Systems) Regarding the syntaxin-1B shRNA knockdown; "Development and Validation of Syntaxin-1 shRNAs. Syntaxin-1A and -1B cDNA sequences were aligned and two conserved regions were chosen as targets of shRNAs. The sequences of the two regions are AGA GGC AGC TGG AGA TCA C and GAT CAT CAT TTG CTG TGT G. The shRNA oligos were synthesized (the sense strands of the oligos were TCG ACC AGA GGC AGC TGG AGA TCA CTT CAA GA GAG TGA TCT CCA GCT GCC TCT GGT TTT TTG GAA AT, and CGC GCC CGA TCA TCA TTT GCT GT G TGT TCA AGA GAC ACA CAG CAA ATG ATG ATC ATT TTT TTG GAA A), annealed, and inserted into L309, using XhoI-XbaI and AscI and RsrII sites, respectively (6). The two shRNAs were driven by human H1 and U6 promoters, respectively. The effects of the syntaxin-1A and -1B were validated in wild-type cortical neuronal culture by Western blotting and quantitative RT-PCR. From Western blotting analysis we found that the shRNAs were more effective on syntaxin-1B than on syntaxin-1A, and thus we decided to do functional analysis on a syntaxin-1A knockout background to maximize the level of syntaxin-1 deficiency."

Annotated activities:
1. activity of Stx1b [RNAi, cell-based assay, immunodetection assay, super-resolution microscopy: PMID 23821748]
   occurs in: presynaptic active zone membrane (part of hippocampal formation) [PMID 23821748]

Gene products: Stx1b